Causal activity model. Organism: Mus musculus.

1. guanine deaminase activity, enabled by Gda [PMID 8064675]
   occurs in: cytosol [PMID 10075721, PMID 8064675]
   part of: guanine catabolic process (primary output allantoin) [PMID 8064675]
   provides input for step 4 (Xdh xanthine dehydrogenase activity) [PMID 1590774, PMID 8064675]; step 3 (Xdh xanthine oxidase activity) [PMID 3443108]; step 2 (Xdh xanthine oxidase activity) [PMID 1590774]

2. xanthine oxidase activity, enabled by Xdh [PMID 1590774]
   occurs in: cytosol [GO_REF:0000008, PMID 31659168]
   part of: guanine catabolic process (primary output allantoin) [PMID 1590774]
   provides input for step 5 (Uox urate oxidase activity) [PMID 16462750]

3. xanthine oxidase activity, enabled by Xdh [PMID 3443108]
   occurs in: peroxisome [PMID 3443108]
   part of: guanine catabolic process (primary output allantoin) [PMID 3443108]
   provides input for step 5 (Uox urate oxidase activity) [PMID 16462750, PMID 3443108]

4. xanthine dehydrogenase activity, enabled by Xdh [PMID 1590774]
   occurs in: cytosol [PMID 1590774]
   part of: guanine catabolic process (primary output allantoin) [PMID 1590774]
   provides input for step 5 (Uox urate oxidase activity) [PMID 1590774, PMID 16462750]

5. urate oxidase activity, enabled by Uox [PMID 16462750]
   occurs in: peroxisome [PMID 16462750]
   part of: guanine catabolic process (primary output allantoin) [PMID 16462750]
   provides input for step 6 (Urah hydroxyisourate hydrolase activity) [PMID 16462750]

6. hydroxyisourate hydrolase activity, enabled by Urah [PMID 16462750]
   occurs in: peroxisome [PMID 16462750]
   part of: guanine catabolic process (primary output allantoin) [PMID 16462750]
   provides input for step 7 (Urad 2-oxo-4-hydroxy-4-carboxy-5-ureidoimidazoline decarboxylase activity) [PMID 16462750]

7. 2-oxo-4-hydroxy-4-carboxy-5-ureidoimidazoline decarboxylase activity, enabled by Urad [PMID 16462750]
   occurs in: peroxisome [PMID 16462750]
   output: allantoin [PMID 31659168]
   part of: guanine catabolic process (primary output allantoin) [PMID 16462750]

Gene products: Gda, Uox, Urad, Urah, Xdh

Model: Guanine catabolic process (Mouse)